Biotransformation rule bt0392: 3-Formylpyruvate derivative -> Pyruvate + Carboxylate (EAWAG-BBD)

Aerobic Likelihood: Unlikely
EAWAG-BBD Reaction(s):
- 3-Formylpyruvate ([O-]C(=O)C(=O)CC=O) + H2O => Pyruvate (CC(=O)C([O-])=O) + Formate ([O-]C=O) + H+; catalysed by acylpyruvate hydrolase (EC 3.7.1.5); reference: Watson GK, Houghton C, Cain RB. Biochem J (1974) 140(2): 277-92.
Comments:
Based on EC 3.7.1.5.
Similarities:
bt0200: 2,4-Dioxocarboxylate --> Pyruvate + Carboxylate
bt0373: 1,3-Diketone --> Ketone + Carboxylate
Enzymes whose known reactions match this rule in silico (enviLink): fumarylpyruvate hydrolase (EC 3.7.1.-); acylpyruvate hydrolase (EC 3.7.1.5); acetylpyruvate hydrolase (EC 3.7.1.6).